The Isoniazid-resistance (IniABC) Family (TC 9.B.282)

Transporter Classification Database family. Class 9: Incompletely Characterized Transport Systems; subclass 9.B: Putative transport proteins.

The Isoniazid-resistance (IniABC) Family Isoniazid-induced genes, iniA, iniB, and iniC, were identified. IniB is homologous to cell wall proteins, and IniA contains a phosphopantetheine attachment site motif, suggestive of an acyl carrier protein. IniA is also induced by the antibiotic ethambutol, an agent that inhibits cell wall biosynthesis by a mechanism that is distinct from isoniazid (Alland et al. 1998; Ramaswamy et al. 2000). The operon responds to cell wall biosynthesis inhibition (Alland et al. 2000). Both IniA and IniB are essential for ethambutol resistance (Ahmad et al. 2004). Colangeli et al. 2005 showed that IniA is essential for the activity of a drug efflux system. Overexpression of iniA conferred resistance to ethidium bromide, and the deletion of iniA in M. tuberculosis resulted in increased accumulation of intracellular ethidium bromide. The pump inhibitor reserpine reversed both tolerance to isoniazid and resistance to ethidium bromide. Thus, IniA functions through an MDR-pump like mechanism, although IniA does not appear to directly transport INH from the cell. Analysis of two-dimensional crystals of the IniA protein revealed that this predicted transmembrane protein forms multimeric structures containing a central pore, providing further evidence that IniA is a pump component (Colangeli et al. 2005). Mutations in the iniA, iniB and iniC genes gave rise to isoniazid-sensitivity (Zhang et al. 2005). The operon is repressed by the Lsr2 histone-like AT-rich DNA binding protein that also represses the efpA efflux protein gene. EfpA is a drug resistance protein of the MFS (TC# 2.A.1.3.78), so the iniABC operon could be acting through this system (Colangeli et al. 2007).